Relations of Saccharomyces cerevisiae 2-amino-2-deoxy-D-glucopyranose in KEGG, through Pathway Commons
The pairs below are inferred automatically from reactions and complexes. Any citations are for those, not for the pair itself.

2-amino-2-deoxy-D-glucopyranose is produced from D-Glucosamine phosphate.
2-amino-2-deoxy-D-glucopyranose is used to produce D-Glucosamine phosphate.